Organism: Homo sapiens

Regulation collected from pathway and interaction resources:
- ESR1 (Estrogen receptor) induces transcription of [this gene product] [ExTRI, JASPAR, NTNU.Curated, PAZAR, DoRothEA confidence C; PMID 19423554, 22383464]
- ESR2 (Estrogen receptor beta) induces transcription of [this gene product] [ExTRI, NTNU.Curated; PMID 19423554, 22383464]
- GTF2I (General transcription factor II-I) induces transcription of [this gene product] [ExTRI, TRRUST, DoRothEA confidence D; PMID 18445785]
- NR1I2 (Nuclear receptor subfamily 1 group I member 2) induces transcription of [this gene product] [HTRI, HTRIdb, DoRothEA confidence D; PMID 19129222]
- PARP1 (Poly [ADP-ribose] polymerase 1) regulates transcription of [this gene product] [TRRUST; PMID 18445785]
- SFPQ (Splicing factor, proline- and glutamine-rich) induces transcription of [this gene product] [ExTRI, NTNU.Curated, TRRUST; PMID 18445785]
- Binding partners, no direction known: GABARAP [SPIKE; PMID 20562859]; GABARAPL1 [SPIKE; PMID 20562859]; GABARAPL2 [SPIKE; PMID 20562859]; STUB1 [BioGRID, HPRD; PMID 19423554, 15189447]

Intercellular roles and location: ecm, intracellular

Target: DNAAF4
Identifier: Q8WXU2
Protein name: Dynein axonemal assembly factor 4